MAD2L1 (Homo sapiens): relations recorded in Comparative Toxicogenomics Database
This database curates links between chemicals and genes. Its gene-to-gene pairs are inferred by rule, often only because both genes are linked to the same chemical, so the cited papers may not show a direct effect.

MAD2L1 controls expression of CASP8 [PMID 30885713]; CASP9 [PMID 30885713]; CCNB1 [PMID 30885713]; CDK1 [PMID 30885713].
MAD2L1 has its expression controlled by CDKN1A [PMID 30885713]; MAPK8 [PMID 30885713].
MAD2L1 has its state changed by AQP7 [PMID 11972053, 32406909]; AQP9 [PMID 11972053, 19341753, 32406909]; AS3MT [PMID 28537708, 32406909]; CTSL [PMID 23968587, 32406909]; GCLC [PMID 18556457, 20054826]; GSTO1 [PMID 16930657, 32406909]; PNP [PMID 12928150, 19248796, 32406909]; SLC39A8 [PMID 18556457, 20054826]; SLCO1B1 [PMID 16479312, 32406909]; SP1 [PMID 18556457, 20054826].
MAD2L1 is affected by 17beta-estradiol [PMID 19167446, 20826375, 25210133, 32186404]; 2,3,7,8-tetrachlorodibenzodioxine [PMID 21802500, 32109520, 33387578]; 2,3-dimethoxynaphthalene-1,4-dione [PMID 19031421]; 2-palmitoylglycerol [PMID 37199045]; 4,4'-sulfonyldiphenol [PMID 31601247]; 5-fluorouracil [PMID 16557594, 17039268, 19272435]; Aroclor 1254 [PMID 16934159]; Arsenic [PMID 25304211]; Arsenic Trioxide [PMID 27829220]; Dasatinib [PMID 20579391]; Enterolactone [PMID 19167446]; GW 4064 [PMID 31437187]; Gold [PMID 25523186]; N(alpha)-methyl-L-tryptophan [PMID 31054353]; N-Nitrosopyrrolidine [PMID 32234424]; N-methyl-4-phenylpyridinium [PMID 24810058]; Resveratrol [PMID 15767336, 16081268, 19167446]; SB-202190 [PMID 20054826]; SC560 [PMID 14633654]; acrylamide [PMID 32763439]; aflatoxin B1 [PMID 20106945]; aflatoxin M1 [PMID 30928695]; all-trans-retinoic acid [PMID 21934132, 33167477]; arsenite(3-) [PMID 32406909]; azathioprine [PMID 22623647].
MAD2L1 is affected by benzo[a]pyrene [PMID 20064835, 21802500]; benzo[a]pyrene diol epoxide I [PMID 20382639]; bicalutamide [PMID 15638997]; bis(2-chloroethyl) sulfide [PMID 25102026]; bisphenol A [PMID 21786754, 25181051, 26063408, 26982218, 27979917, 29275510 and 5 more]; cadmium atom [PMID 21120746]; cadmium dichloride [PMID 20054826]; calcitriol [PMID 21592394]; camptothecin [PMID 30885713]; cannabidiol [PMID 36519830]; cisplatin [PMID 27392435]; copper(II) sulfate [PMID 19549813]; coumestrol [PMID 19167446]; crocidolite asbestos [PMID 29523930]; cyclosporin A [PMID 20106945, 21632981, 25562108]; diallyl trisulfide [PMID 34995734]; dicrotophos [PMID 28302478]; dioxygen [PMID 26516004]; doxorubicin [PMID 15870702]; fulvestrant [PMID 19016759]; geraniol [PMID 27683099]; irinotecan [PMID 15956246]; ivermectin [PMID 32959892]; lipopolysaccharide [PMID 28070326]; lucanthone [PMID 21148553].
MAD2L1 is affected by metformin [PMID 35568294]; nickel atom [PMID 25583101]; niclosamide [PMID 28284560]; paracetamol [PMID 29067470]; perfluorooctanoic acid [PMID 36326898]; phorbol 13-acetate 12-myristate [PMID 19031421]; picoxystrobin [PMID 33512557]; piroxicam [PMID 21858171]; propanal [PMID 26079696]; pyrimidifen [PMID 33512557]; quercetin [PMID 15309432]; rotenone [PMID 33512557]; simvastatin [PMID 17428261]; sirolimus [PMID 19016759]; sodium arsenite [PMID 12377979, 16014739, 17998272, 29301061, 34032870]; sulindac sulfide [PMID 12734198]; sunitinib [PMID 31533062]; testosterone [PMID 21592394]; thapsigargin [PMID 22378314]; trichostatin A [PMID 23770000]; troglitazone [PMID 19140230]; tunicamycin [PMID 22378314]; vorinostat [PMID 27188386].
MAD2L1 is in a complex with CDC20 [PMID 10700282, 11535616, 14681455, 27509861]; CDC27; G3BP1.